A compound

Properties:
  Formula: C15H11O7
  Exact mass: 303.0505
  Mol weight: 303.24

Reactions:
  this compound + Succinate + CO2 + 2 H2O <=> Leucodelphinidin + 2-Oxoglutarate + Oxygen + H+ (R05037, EC 1.14.20.4)
  this compound + UDP-glucose <=> Delphinidin 3-O-glucoside + UDP (R06536, EC 2.4.1.115)
  (-)-Epigallocatechin + 2 NADP+ <=> this compound + 2 NADPH + H+ (R06543, EC 1.3.1.77)

Pathways:
  Flavonoid biosynthesis (map00941)
  Anthocyanin biosynthesis (map00942)
  Biosynthesis of secondary metabolites (map01110)

Classification:
  Lipids > PK  Polyketides > PK12 Flavonoids > PK1201 Anthocyanidins
  Secondary metabolites in pathway maps [br08011.html] > Biosynthetic pathways and modules of secondary metabolites
  Dietary phytochemicals [br08012.html] > Flavonoids

The compound described above: Delphinidin
KEGG compound C05908
Also called: 3,5,7-Trihydroxy-2-(3,4,5-trihydroxyphenyl)benzopyrylium chloride; Chlorure de 3,5,7-trihydroxy-2-(3,4,5-trihydroxyphenyl)benzopyrylium; 3,5,7-Trihydroxy-2-(3,4,5-trihydroxyphenyl)benzopyryliumchlorid; 3,3',4',5,5',7-Hexahydroxy-2-phenylbenzopyrylium chloride; 3,3',4',5,5',7-Hexahydroxyflavylium chloride; Delfinidol chloride; Delphinidin chloride; Delphinidine; Delphinidol; Ephdine; IdB 1056

Cross-references:
  CAS: 528-53-0
  PubChem: 8196
  ChEBI: 28436
  LIPIDMAPS: LMPK12010001
  KNApSAcK: C00020091
  PDB-CCD: DLM[PDBj]
  J-GLOBAL: J402.606C
